Complex: Polycystin-1-E-cadherin-beta-catenin complex
Species: Homo sapiens
Database: CORUM
Description: Complex is disrupted in ADPKD cells.
Functions: kidney development; morphogenesis of an epithelium; cytoplasm; plasma membrane; cell-cell junction assembly; epithelial cell differentiation; cell-cell junction organization
Disease: Polycystin-1-E-cadherin-beta-catenin complex is involved in autosomal dominant polycystic kidney disease (ADPKD). The authors suggest that the expression of mutant polycystin-1 in ADPKD cells, which fails to be cell surface-expressed and assemble into multiprotein complexes with E-cadherin, results in altered cell-cell adhesion and polycystin-1 signaling, thereby triggering dedifferentiation.
Cell line: epithelium
Purification: coimmunoprecipitation
Reference: PMID 14718571

Subunits (3):
- CDH1 (cadherin 1): Cadherin-1
- CTNNB1 (catenin beta 1): Catenin beta-1
- PKD1 (polycystin 1, transient receptor potential channel interacting): Polycystin-1
